Left side:
- 3-O-methylgallate: CHEBI:19950; formula C8H7O5, charge -1; SMILES COc1cc(C(=O)[O-])cc(O)c1O
- O2 [dioxygen]: CHEBI:15379; formula O2, charge 0; SMILES O=O
Right side:
- 2-oxo-2H-pyran-4,6-dicarboxylate: CHEBI:58304; formula C7H2O6, charge -2; SMILES O=C([O-])c1cc(C(=O)[O-])oc(=O)c1
- methanol: CHEBI:17790; formula CH4O, charge 0; SMILES CO
- H(+) [hydron]: CHEBI:15378; formula H, charge 1; SMILES [H+]
Reaction SMILES (left to right): COC1=C(O)C(O)=CC(C(=O)[O-])=C1.O=O>>O=C1C=C(C(=O)[O-])C=C(C(=O)[O-])O1.CO.[H+]
Status: approved, chemically balanced.

These participants make up RHEA:31127: 3-O-methylgallate + O2 = 2-oxo-2H-pyran-4,6-dicarboxylate + methanol + H(+)
Cross-references: MetaCyc METHYLGALLATE-RXN; KEGG R04280
